Organism: Homo sapiens
Category: Drug Action

Compounds and other labels in the diagram
Menadione

Pathway: Menadione Drug Metabolism Action Pathway (PW144303)